MNXR186944: reaction in the MetaNetX namespace

Reaction: (31R)-8-ethyl-12-methylbacteriochlorophyllide c + 2 S-adenosyl-L-methionine + H2O = (31R)-8-ethyl-12-methylbacteriochlorophyllide e + 2 5'-deoxyadenosine + 2 L-methionine
Not balanced or not checked.
Compounds:
- (31R)-8-ethyl-12-methylbacteriochlorophyllide c (MNXM1100663; seedM:cpd33612)
- S-adenosyl-L-methionine (MNXM1363767; chebi:59789), C15H23N6O5S, charge 1, SMILES C[S+](CC[C@H]([NH3+])C(=O)[O-])C[C@H]1O[C@@H](N2C=NC3=C2N=CN=C3N)[C@H](O)[C@@H]1O
- H2O (WATER; mnx:WATER), H2O, charge 0, SMILES [H]O[H]
- (31R)-8-ethyl-12-methylbacteriochlorophyllide e (MNXM1100925; seedM:cpd35749)
- 5'-deoxyadenosine (MNXM1103313; chebi:17319), C10H13N5O3, charge 0, SMILES C[C@H]1O[C@@H](N2C=NC3=C2N=CN=C3N)[C@H](O)[C@@H]1O
- L-methionine (MNXM738804; chebi:57844), C5H11NO2S, charge 0, SMILES CSCC[C@H]([NH3+])C(=O)[O-]

The same reaction in each source database:
- ModelSEED rxn46569: H2O + 2 S-Adenosyl-L-methionine + (31R)-8-ethyl-12-methylbacteriochlorophyllide c = 2 L-Methionine + 2 H+ + 2 5'-Deoxyadenosine + (31R)-8-ethyl-12-methylbacteriochlorophyllide e
